Relations of Homo sapiens YRDC in Comparative Toxicogenomics Database, through Pathway Commons

YRDC is affected by (-)-epigallocatechin 3-gallate [PMID 22079256]; 17beta-estradiol [PMID 22574217, 31614463]; 2,2',4,4'-Tetrabromodiphenyl ether [PMID 19095052]; 2-methylcholine [PMID 21179406]; Delta(9)-tetrahydrocannabinol [PMID 29691375]; FR900359 [PMID 37730182]; N(alpha)-methyl-L-tryptophan [PMID 31054353]; Silver [PMID 26014281]; Zinc deficiency [PMID 18593933]; afimoxifene [PMID 21233418]; aflatoxin B1 [PMID 27153756]; bisphenol A [PMID 30903817]; cadmium atom [PMID 23369406]; caffeine [PMID 35688186]; cisplatin [PMID 27392435]; copper(II) sulfate [PMID 19549813]; crocidolite asbestos [PMID 18687144, 29523930]; cyclosporin A [PMID 20106945, 25562108, 27989131]; elesclomol [PMID 18723479]; estrogen [PMID 21233418]; ethyl methanesulfonate [PMID 23649840]; hydrogen peroxide [PMID 20044591]; ivermectin [PMID 32959892]; lead(0) [PMID 19921347]; leflunomide [PMID 28988120].
YRDC is affected by melphalan [PMID 22363485]; menadione [PMID 20044591]; methotrexate [PMID 24449571]; methyl methanesulfonate [PMID 23649840]; methylarsonous acid [PMID 24625837]; paracetamol [PMID 25704631]; perfluorononanoic acid [PMID 32588087]; potassium chromate [PMID 22079256]; potassium dichromate [PMID 23718831]; quercetin [PMID 21632981]; sunitinib [PMID 31533062]; valproic acid [PMID 17292431, 25979313, 29154799].